Curated chemical-gene interactions, Comparative Toxicogenomics Database
Organism: Rattus norvegicus

The compound results in decreased expression of mRNA:
- Gsta1 (PMID 9744569)

Interactions in context:
- the compound inhibits the reaction [Dimethylnitrosamine results in increased expression of BAD protein] (PMID 14659978)
- the compound inhibits the reaction [Dimethylnitrosamine results in decreased expression of BCL2 protein] (PMID 14659978)
- the compound inhibits the reaction [Dimethylnitrosamine results in decreased expression of BCL2L1 protein] (PMID 14659978)
- the compound inhibits the reaction [Dimethylnitrosamine results in decreased expression of SOD1 protein] (PMID 14659978, 15842777)

Compound: idoxifene (MeSH C071362)
